MNXR185664: reaction in the MetaNetX namespace

Reaction: 12alpha-hydroxy-3-oxochola-4,6-dien-24-oyl-CoA + H2O = H(+) + CoA + 12alpha-hydroxy-3-oxochola-4,6-dien-24-oate
Mass and charge balanced.
Compounds:
- 12alpha-hydroxy-3-oxochola-4,6-dien-24-oyl-CoA (MNXM10103; chebi:132978), C45H64N7O19P3S, charge -4, SMILES C[C@H](CCC(=O)SCCNC(=O)CCNC(=O)[C@H](O)C(C)(C)COP(=O)([O-])OP(=O)([O-])OC[C@H]1O[C@@H](N2C=NC3=C2N=CN=C3N)[C@H](O)[C@@H]1OP(=O)([O-])[O-])[C@H]1CC[C@H]2[C@@H]3C=CC4=CC(=O)CC[C@]4(C)[C@H]3C[C@H](O)[C@]12C
- H2O (WATER; mnx:WATER), H2O, charge 0, SMILES [H]O[H]
- H(+) (MNXM1; mnx:PROTON), H, charge 1, SMILES [H+]
- CoA (MNXM727276; chebi:57287), C21H32N7O16P3S, charge -4, SMILES CC(C)(COP(=O)([O-])OP(=O)([O-])OC[C@H]1O[C@@H](N2C=NC3=C2N=CN=C3N)[C@H](O)[C@@H]1OP(=O)([O-])[O-])[C@@H](O)C(=O)NCCC(=O)NCCS
- 12alpha-hydroxy-3-oxochola-4,6-dien-24-oate (MNXM735910; chebi:58804), C24H33O4, charge -1, SMILES C[C@H](CCC(=O)[O-])[C@H]1CC[C@H]2[C@@H]3C=CC4=CC(=O)CC[C@]4(C)[C@H]3C[C@H](O)[C@]12C

The same reaction in each source database:
- MetaCyc RXN-19431: 12alpha-hydroxy-3-oxochol-4,6-dien-24-oyl-CoA + H2O => 12-alpha-hydroxy-3 oxochola-4,6-dienoate + coenzyme A + H+
- Rhea 74311: 12alpha-hydroxy-3-oxochola-4,6-dien-24-oyl-CoA + H2O = 12alpha-hydroxy-3-oxochola-4,6-dien-24-oate + CoA + H(+)
- ModelSEED rxn44326: H2O + 3-oxo-delta4,6-cholyl-CoA = CoA + H+ + 12alpha-Hydroxy-3-oxochola-4,6-dienoate
